# PPP2R5B (protein phosphatase 2 regulatory subunit B'beta)

Organism: Homo sapiens
Source: PhosphoSitePlus regulatory sites

Modified sites with a known effect (1):
- S368 phosphorylation: QVARCVSsPHFQVAE | domain B56 | function: phosphorylation | note: AKT phosphorylation | PMID 17200115

Protein type: Motility/polarity/chemotaxis; Protein phosphatase, regulatory subunit
UniProt: Q15173
